4-hydroxy-2,2'-bipyrrole-5-methanol (cpd33537) in ModelSEED biochemistry

formula C9H10N2O2, charge 0, mass 178.19; SMILES OCc1[nH]c(-c2ccc[nH]2)cc1O; InChIKey RGTPSNSYCJTFLL-UHFFFAOYSA-N

Synonyms: HBM

MetaCyc CPD-17011

Formed in:
- L-Serine + PigH-3-oxo-3-1H-pyrrol-2-yl-propanoate <=> H2O + CO2 + ACP + 4-hydroxy-2,2'-bipyrrole-5-methanol (rxn45655)
- L-Serine + PigH-3-oxo-3-1H-pyrrol-2-yl-propanoate <=> H2O + CO2 + 4-hydroxy-2,2'-bipyrrole-5-methanol + a holo-[RedN acyl-carrier protein/polyketide synthase] (rxn57717)
Consumed in:
- NAD-P-OR-NOP + 4-hydroxy-2,2'-bipyrrole-5-methanol <=> H+ + NADH-P-OR-NOP + 4-hydroxy-2,2'-bipyrrole-5-carbaldehyde (rxn43530)